Pathway figure: The IGF1R/mTOR signaling pathway resulting in growth and survival of the cell
Paper: Association between insulin-like growth factor-1 receptor (IGF1R) negativity and poor prognosis in a cohort of women with primary breast cancer. Kristina E Aaltonen, et al. BMC Cancer. 2014;14:794. PMC4232733, F1
Possible Homo sapiens genes, matched automatically to the figure's text: IGF1, IGF2, IGF1R, PTEN, MTOR

Caption: Schematic illustration of the IGF1R/mTOR signaling pathway resulting in growth and survival of the cell. Examples of cross-talk between the IGF1R signaling pathway and estrogen and the estrogen receptor (ER) are shown.
